alpha-Kdo-(2->4)-alpha-Kdo-(2->6)-(palmitoyl)2-lipid IVA (Brucella) (cpd46617) in ModelSEED biochemistry

formula C116H210N4O37P2, charge -6, mass 2314.887; SMILES CCCCCCCCCCCCCCCC(=O)O[C@H](CCCCCCCCCCCCC)CC(=O)N[C@@H]1[C@@H](NC(=O)C[C@@H](CCCCCCCCC)OC(=O)CCCCCCCCCCCCCCC)[C@H](OC[C@H]2O[C@H](OP(=O)([O-])[O-])[C@H](NC(=O)C[C@H](O)CCCCCCCCC)[C@@H](NC(=O)C[C@H](O)CCCCCCCCCCCCC)[C@@H]2O)O[C@H](CO[C@]2(C(=O)[O-])C[C@@H](O[C@]3(C(=O)[O-])C[C@@H](O)[C@@H](O)[C@@H]([C@H](O)CO)O3)[C@@H](O)[C@@H]([C@H](O)CO)O2)[C@H]1OP(=O)([O-])[O-]; InChIKey VQOSWFCYKKZGAC-MRIPAHRLSA-H

MetaCyc CPD2B4Q-20

Formed in:
- H+ + Palmitoyl-ACP + alpha-Kdo-(2->4)-alpha-Kdo-(2->6)-(palmitoyl)-lipid IVA (Brucella) <=> ACP + alpha-Kdo-(2->4)-alpha-Kdo-(2->6)-(palmitoyl)2-lipid IVA (Brucella) (rxn58250)
Consumed in:
- H+ + Palmitoyl-ACP + alpha-Kdo-(2->4)-alpha-Kdo-(2->6)-(palmitoyl)2-lipid IVA (Brucella) <=> ACP + alpha-Kdo-(2->4)-alpha-Kdo-(2->6)-lipid A (Brucella) (rxn57631)